Pathway figure: PARP mechanism of action
Paper: PARP as a novel therapeutic target in cancer. Christina M. Annunziata, et al. Clin Cancer Res. ;16(18):4517-4526. PMC2981097, F3
Candidate Homo sapiens genes, from OCR of the figure and alias matching: PARP9, TNKS, PARP12, PARP8, PARP10, PARP1, PARP16, PARP11, PARP15, TIPARP, PARP14, ATR, PARP6, PARP3, TNKS2, ATM, PARP4, MATK, PARP2

Caption: PARP mechanism of action. PARP (poly-ADP ribose polymerase) is activated when DNA is damaged. PARP enzymes modify DNA-associated proteins by adding chains of ADP ribose units. Chemotherapy agents, UV light, and products of cellular metabolism cause single-strand DNA damage that must be identified and repaired by PARP pathway activation, predominantly through BER (). With continuous PARP inhibition, these single-strand breaks are converted to double-strand breaks during DNA replication where replication forks stall at the point of DNA damage (–). If the amount of DNA damage exceeds the repair capacity, cell death ensues, especially in the setting of dysfunctional HR. Alternatively, massive activation of PARP following platinum treatment may deplete NAD+ leading to necrotic cell death (Adapted with permission from Ratnam and Low, ()).
